11 reactions in ModelSEED biochemistry, ordered through shared intermediates.

1. rxn43338 | unnamed reaction | CoA => 2 Acetyl-CoA
2. rxn00178 | Acetyl-CoA:acetyl-CoA C-acetyltransferase | 2 Acetyl-CoA <=> CoA + Acetoacetyl-CoA | EC 2.3.1.9; dG'0 5.7 +/- 0.6 kcal/mol (openTECR)
3. rxn01451 | (S)-3-Hydroxybutanoyl-CoA:NAD+ oxidoreductase | NAD + (S)-3-Hydroxybutyryl-CoA <=> NADH + H+ + Acetoacetyl-CoA | EC 1.1.1.211, 1.1.1.35; dG'0 2.1 +/- 1.7 kcal/mol (openTECR)
4. rxn45468 | unnamed reaction | NADH + O2 + H+ + tert-Butyl methyl ether => H2O + NAD + tert-butoxymethanol | EC 1.14.13.M36
5. rxn46809 | unnamed reaction | NAD + tert-butoxymethanol <=> NADH + H+ + tert-butyl formate | EC 1.1.1.M26
6. rxn44433 | unnamed reaction | H2O + tert-butyl formate => Formate + H+ + 2-methyl-2-propanol
7. rxn41062 | unnamed reaction | NADPH + O2 + H+ + 2-methyl-2-propanol => H2O + NADP + 2-methyl-1,2-propanediol | EC 1.14.13.229
8. rxn43568 | unnamed reaction | NAD + 2-methyl-1,2-propanediol <=> NADH + H+ + 2-hydroxy-2-methylpropanal | EC 1.1.1.400; dG'0 6.9 +/- 0.3 kcal/mol (eQuilibrator)
9. rxn45916 | unnamed reaction | H2O + NAD + 2-hydroxy-2-methylpropanal => NADH + 2 H+ + 2-hydroxy-2-methylpropanoate | EC 1.2.1.98; dG'0 -8.6 +/- 0.4 kcal/mol (eQuilibrator)
10. rxn40616 | unnamed reaction | ATP + CoA + 2-hydroxy-2-methylpropanoate <=> PPi + AMP + 2-hydroxy-2-methylpropanoyl-CoA | EC 6.2.1.M4; dG'0 -2.8 +/- 0.4 kcal/mol (eQuilibrator)
11. rxn43314 | unnamed reaction | 2-hydroxy-2-methylpropanoyl-CoA <=> (S)-3-Hydroxybutyryl-CoA | EC 5.4.99.64; dG'0 -0.7 +/- 0.6 kcal/mol (eQuilibrator)

Name of this MetaCyc pathway: methyl tert-butyl ether degradation
Classes: Carbohydrate Degradation; Degradation/Utilization/Assimilation